Operon: insA3B3AB3
Species: Escherichia coli K-12 MG1655
Database: RegulonDB 14.5
Location: 290649-291346, reverse strand
Promoter sequences: the transcription start is the capital letter

Genes in order:
1. insA3 (b0275): IS1 protein InsA
2. insAB3 (None): InsAB' transposase
3. insB3 (b0274): IS1 protein InsB

Transcription units:
- insA3, insB3, insAB3. Weak evidence.
